MAP4K4
Organism: Homo sapiens
Identifier: O95819
Protein name: Mitogen-activated protein kinase kinase kinase kinase 4

Regulation collected from pathway and interaction resources:
- NCK1 (SH2/SH3 adapter protein NCK1) activates MAP4K4 [HPRD, Wang; PMID 10805734, 9135144]
- PEBP1 (Phosphatidylethanolamine-binding protein 1) activates MAP4K4 [SignaLink3; PMID 11585904, 23331499]
- RAP2A (Ras-related protein Rap-2a) activates MAP4K4 [HINT, HPRD, Wang; PMID 14966141, 33961781]
- ATM (Serine-protein kinase ATM) acts on MAP4K4 [SPIKE; PMID 17525332]
- MAP3K7 (Mitogen-activated protein kinase kinase kinase 7) activates MAP4K4 [HPRD, InnateDB, KEGG, Wang; PMID 10807933]
- TRAF3 (TNF receptor-associated factor 3) activates MAP4K4 [SPIKE, Wang; PMID 14743216]
- TRAF6 (TNF receptor-associated factor 6) activates MAP4K4 [SPIKE, Wang; PMID 16286467]
- Signalling regulators without a cited paper, each activates MAP4K4: BIRC3, CASP2, CD40, CRADD, EFNB1, EIF2AK2, EPHB1, EPHB2, FADD, IL1A, IL1R1, IRAK1, MADD, MAP3K5, MYD88, RIPK1, TAB1, TAB2, TANK, TLR4, TNF, TNFRSF1A, TP53, TRADD [Wang]; CD40LG, TRAF2 [KEGG, Wang]; CROT, LTBR, MAP3K8, SCYL1 [KEGG]
- Signalling regulators without a cited paper, each acts on MAP4K4: MAP3K1 [KEGG, PhosphoPoint, Wang]
- FOXP3 (Forkhead box protein P3) regulates transcription of MAP4K4 [HTRIdb; PMID 20554955]
- PPARG (Peroxisome proliferator-activated receptor gamma) represses transcription of MAP4K4 [ExTRI, NTNU.Curated; PMID 16461467]
- hsa-miR-31 targets the mRNA of MAP4K4 [miRTarBase; PMID 22948084]
- Small molecules without a cited paper, each acts on MAP4K4: 10113978, 123631, 2187, 25141092, 3081361, 5330286, 60198 [CancerDrugsDB]
- Binding partners, no direction known: BIRC2 [InnateDB, SPIKE; PMID 20184394, 18022362]; H2BC21 [SPIKE; PMID 20936779]; KIF26B [SPIKE; PMID 20936779]; KIF5A [SPIKE; PMID 20936779]; MINK1 [HINT, IntAct; PMID 25852190, 32707033, 33961781]; PRKCE [SPIKE; PMID 20936779]

Intercellular roles and location: intracellular, receptor, transmembrane
SignaLink pathways: Receptor tyrosine kinase